2-cresol
Rattus norvegicus, Comparative Toxicogenomics Database, MeSH C034047

2-cresol results in increased expression of mRNA:
- Akt1, Bax, Bcl2, Pparg, Prkca, Ptgs2 (PMID 21705299)

Interactions in context:
- Sodium Selenite inhibits the reaction [2-cresol results in increased expression of AKT1 mRNA] (PMID 21705299)
- Sodium Selenite inhibits the reaction [2-cresol results in increased expression of BAX mRNA] (PMID 21705299)
- Sodium Selenite inhibits the reaction [2-cresol results in increased expression of BCL2 mRNA] (PMID 21705299)
- 2-cresol results in increased activity of [GABRG2 protein binds to GABRA1 protein binds to GABRB2 protein] (PMID 11399263)
- Sodium Selenite inhibits the reaction [2-cresol results in increased expression of PPARG mRNA] (PMID 21705299)
- Sodium Selenite inhibits the reaction [2-cresol results in increased expression of PRKCA mRNA] (PMID 21705299)
- Sodium Selenite inhibits the reaction [2-cresol results in increased expression of PTGS2 mRNA] (PMID 21705299)
